Anisole (cpd01004) in ModelSEED biochemistry

formula C7H8O, charge 0, mass 108.0; SMILES COc1ccccc1; InChIKey RDOXTESZEPMUJZ-UHFFFAOYSA-N

Synonyms: Anisol; Methoxybenzene; Methyl phenyl ether; Phenol methyl ether; methoxybenzene; methyl phenyl ether; phenol methyl ether

KEGG C01403; MetaCyc CPD-395; ChEBI 16579

Formed in:
- S-Adenosyl-L-methionine + Phenol <=> S-Adenosyl-homocysteine + H+ + Anisole (rxn00922, EC 2.1.1.25)
Consumed in:
- O2 + Anisole + reduced [NADH--hemoprotein reductase] <=> H2O + Formaldehyde + H+ + Phenol + oxidized [NADH--hemoprotein reductase] (rxn54287)